A compound

[Properties]
Formula: C17H15NO3
Exact mass: 281.1052
Mol weight: 281.30

[Classification]
Phytochemical compounds > Alkaloids > Alkaloids derived from tyrosine > Isoquinoline alkaloids

Name of this compound: Annolobine
KEGG compound C09338
Also called: Anolobine

[Cross-references]
CAS: 641-17-8
PubChem: 11529
ChEBI: 2742
KNApSAcK: C00001806
NIKKAJI: J17.013E
